2-chloro-2-(2-chloro-4-methyl-5-oxofuran-2-yl)acetate (cpd31694) in ModelSEED biochemistry

formula C7H5Cl2O4, charge -1, mass 224.02; SMILES CC1=CC(Cl)(C(Cl)C(=O)[O-])OC1=O; InChIKey FWNSMLHCALJOPS-UHFFFAOYSA-M

MetaCyc CPD-18473

Consumed in:
- 2-chloro-2-(2-chloro-4-methyl-5-oxofuran-2-yl)acetate => H+ + 2,3-dichloro-5-methyl-muconate (rxn43905)
- 2-chloro-2-(2-chloro-4-methyl-5-oxofuran-2-yl)acetate <=> H+ + Cl- + 5-chloro-2-methyl-dienelactone (rxn44506)